Reaction class: C5a-C5a:S2a+*-*+S2a:C1a+O5a-C1a+O5a
KEGG reaction class RC02857 (atom-type changes at the reaction centre, the different atoms and the matched atoms)

[Substrate-product pairs]
- Acetyl-CoA / Acetyl-[acyl-carrier protein]
- Acetyl-CoA / [Dihydrolipoyllysine-residue acetyltransferase] S-acetyldihydrolipoyllysine

[Reactions]
- Acetyl-CoA + Acyl-carrier protein <=> CoA + Acetyl-[acyl-carrier protein] (R01624)
- Acetyl-CoA + Enzyme N6-(dihydrolipoyl)lysine <=> CoA + [Dihydrolipoyllysine-residue acetyltransferase] S-acetyldihydrolipoyllysine (R02569)

[Pathways]
- Glycolysis / Gluconeogenesis (rn00010)
- Citrate cycle (TCA cycle) (rn00020)
- Fatty acid biosynthesis (rn00061)
- Pyruvate metabolism (rn00620)
- Lipoic acid metabolism (rn00785)
- Metabolic pathways (rn01100)
- Fatty acid metabolism (rn01212)

[Orthologs]
- pyruvate dehydrogenase E2 component (dihydrolipoyllysine-residue acetyltransferase) [EC:2.3.1.12] (K00627)
- fatty acid synthase, animal type [EC:2.3.1.85] (K00665)
- fatty acid synthase subunit beta, fungi type [EC:2.3.1.86] (K00668)
- fatty acid synthase, bacteria type [EC:2.3.1.-] (K11533)
